Organism: Saccharomyces cerevisiae S288C
Source: Gene Ontology annotations (SGD)

Activated targets (1):
- STL1 (S000002944), glucose-inactivated glycerol proton symporter STL1: target of positive regulation of transcription by RNA polymerase II, mutant phenotype, PMID 25904326

Regulon: HOT1 regulon
Regulator gene: S000004783, Hot1p
